L-methionine biosynthesis via de novo pathway in Methanobacterium formicicum (strain DSM 3637 / PP1)

Class: Amino-acid biosynthesis

Sub-pathway: O-acetyl-L-homoserine from L-homoserine
Step 1 of 1: Homoserine O-acetyltransferase, gene metXA, UniProt K2QXP6, EC 2.3.1.31
  L-homoserine + acetyl-CoA = O-acetyl-L-homoserine + CoA [RHEA:13701] PMID:28581482
  Location: Cytoplasm
  Evidence for the pathway: by sequence model
